Organism: Streptococcus pneumoniae (strain ATCC BAA-255 / R6)

Sub-pathway: spermidine from putrescine
Step 1 of 1: Polyamine aminopropyltransferase, gene speE (spr0819), UniProt P66836, EC 2.5.1.16
  S-adenosyl 3-(methylsulfanyl)propylamine + putrescine = S-methyl-5'-thioadenosine + spermidine + H(+) [RHEA:12721]
  Location: Cytoplasm
  Evidence for the pathway: by sequence model

Pathway: spermidine biosynthesis (amine and polyamine biosynthesis) in Streptococcus pneumoniae (strain ATCC BAA-255 / R6).
